A lipid-related gene of Danio rerio (LIPID MAPS Proteome Database).

Catalytic Activity: Palmitoyl-CoA + [protein]-L-cysteine = [protein]-S-palmitoyl-L-cysteine + CoA.
Similarity: Belongs to the DHHC palmitoyltransferase family.
Similarity: Contains 1 DHHC-type zinc finger.
Similarity: Contains DHHC-type zinc finger.
GO function: protein-cysteine S-palmitoyltransferase activity (IEA); zinc ion binding (IEA)
GO component: integral component of membrane (IEA)
Domains: Zinc finger, DHHC-type, palmitoyltransferase

This is zdhhc8b, zinc finger, DHHC-type containing 8b (Danio rerio).